A KEGG ortholog group

The ortholog described above: microfibrillar-associated protein 2
KEGG ortholog K25406
Symbol: MFAP2

Genes in model organisms:
- Homo sapiens (human): MFAP2
